STRC: pathway-derived functional interactions
Reactome functional interaction network. Organism: Homo sapiens.

STRC acts on [activation] CAPZA1, CAPZA2, CAPZB, CASK, CDH23, CIB2, CLIC5, EPB41L1, EPB41L3, EPS8, EPS8L2, ESPN, ESPNL, EZR, FSCN2, GRXCR1, GRXCR2, GSN, LHFPL5, MPP1, MSN, MYH9, MYO15A, MYO1C, MYO3A, MYO3B, MYO7A, PCDH15, PJVK, PLS1, RDX, RIPOR2, SPTAN1, SPTBN1, TMC1, TMC2, TMIE, TPRN, TRIOBP, TWF1, TWF2, USH1C, USH1G, WHRN, XIRP2.
STRC is functionally linked, without direction, to [same complex] OTOG, OTOGL.